PPP1R3D (Homo sapiens): relations recorded in HumanCyc
Pathway Commons derived these pairs by rule from the database's reactions. Any PMIDs belong to those reactions, and may not test the pair.

PPP1R3D catalyses a step that precedes the step catalysed by GALNT1 [PMID 7592619, 8690719]; GALNT10; GALNT11; GALNT12; GALNT13; GALNT14; GALNT15; GALNT16; GALNT17; GALNT18; GALNT2; GALNT3; GALNT4; GALNT5; GALNT6; GALNT7; GALNT8; GALNT9; GALNTL6; OGT [PMID 2137449]; SELENOO [PMID 30270044].